A compound

[Properties]
* Formula: C12H8Cl6O
* Exact mass: 377.8706
* Mol weight: 380.90

[Classification]
* Endocrine disrupting compounds > Pesticides and herbicides > Organochlorine pesticides
* Pesticides > Obsolete pesticides > Insecticides > Organochlorine insecticides

The compound described above: Endrin
KEGG compound C18124

[Cross-references]
* CAS: 72-20-8
* PubChem: 96024341
* ChEBI: 81526
* NIKKAJI: J1.937B
